Kinetic measurements of one enzymatic reaction
Rattus norvegicus: arginase (EC 3.5.3.1), Arg1 (P07824). Source: Synthesis and evaluation of alternative substrates for arginase (PMID 12020133).
  forward direction; tissue liver; recombinant; pH 9; concentration(S-(4-Aminobutyl)isothiourea) 0.0003 to 0.006 M, kcat 3.333 ± 0.25 s^-1, kcat/Km(S-(4-Aminobutyl)isothiourea) 830 M^-1 s^-1, Km(S-(4-Aminobutyl)isothiourea) 0.004 ± 0.0005 M, concentration(unknown compound) 0.042 mg/ml

Reaction: H2O + S-(4-Aminobutyl)isothiourea <-> Urea + 4-Aminobutane-1-thiol (SABIO-RK)
MetaNetX Reaction: MNXR133811